Strategies to enhance DNJ production based on its biosynthetic pathway
A Novel Strategy to Regulate 1-Deoxynojirimycin Production Based on Its Biosynthetic Pathway in Streptomyces lavendulae. Hao Wu, et al. Front Microbiol. 2019;10:1968. PMC6713920, F4
